MNXR113393: (2E,6E)-farnesyl-diphosphate diphosphate-lyase (cyclizing, gamma-muurolene-forming)

Reaction: diphosphate (MNXM11) + gamma-muurolene (MNXM728112) = (2E,6E)-farnesyl diphosphate (MNXM1363833)
Mass and charge balanced.
Compounds:
- diphosphate (MNXM11; chebi:33019), HO7P2, charge -3, SMILES [H]OP(=O)([O-])OP(=O)([O-])[O-]
- gamma-muurolene (MNXM728112; chebi:64798), C15H24, charge 0, SMILES C=C1CC[C@@H](C(C)C)[C@@H]2C=C(C)CC[C@H]12
- (2E,6E)-farnesyl diphosphate (MNXM1363833; chebi:175763), C15H25O7P2, charge -3, SMILES CC(C)=CCC/C(C)=C/CC/C(C)=C/COP(=O)([O-])OP(=O)([O-])[O-]
EC numbers: 4.2.3.-; 4.2.3.126 (gamma-muurolene synthase)

The same reaction in each source database:
- KEGG R10005 ((2E,6E)-farnesyl-diphosphate diphosphate-lyase (cyclizing, gamma-muurolene-forming)): trans,trans-Farnesyl diphosphate <=> gamma-Muurolene + Diphosphate
- MetaCyc RXN-8592: (2E,6E)-farnesyl diphosphate => (+)-gamma-muurolene + diphosphate
- Rhea 33107: (2E,6E)-farnesyl diphosphate = gamma-muurolene + diphosphate
- ModelSEED rxn25019 (gamma-muurolene synthase; (2E,6E)-farnesyl-diphosphate diphosphate-lyase (cyclizing, gamma-muurolene-forming); RXN-8592.c): Farnesyldiphosphate = PPi + H+ + (+)-gamma-muurolene
